myopathy
Homo sapiens, PhosphoSitePlus disease-associated sites

Proteins with other changes (1):
- DES (desmin): S13-p mutation of site; PMID 18061454
